Compound: Enilconazole
KEGG compound C18739
Also called: Imazalil

Properties
* Formula: C14H14Cl2N2O
* Exact mass: 296.0483
* Mol weight: 297.18

Classification
* Pesticides > Pesticides > Fungicides > Conazole fungicides

Comment
* Same as: D03997

Cross-references
* CAS: 35554-44-0
* PubChem: 124489413
* ChEBI: 81927
